ZDHHC5
Type: protein
Organism: Homo sapiens
Identifier: Q9C0B5
Protein name: Palmitoyltransferase ZDHHC5

Curated causal relations that act on it:
FYN (Tyrosine-protein kinase Fyn) stabilizes ZDHHC5 by phosphorylation at Tyr533 (REPSPVRyDNLSRHI).
  Evidence (PMID 26334723; Homo sapiens): Our study demonstrates that under basal conditions, PSD-95 and Fyn cooperatively stabilize DHHC5 at the synaptic membrane through Fyn-mediated phosphorylation of DHHC5 at tyrosine residue 533 and the subsequent inhibition of DHHC5 association with endocytic proteins (Fig. 10).

NFY (complex: NFYA, NFYB, NFYC) increases the expression of ZDHHC5 by transcriptional regulation.
  Evidence (PMID 28775165; Homo sapiens): Mechanistic investigations revealed that mutant p53 transcriptionally upregulated ZDHHC5 along with the nuclear transcription factor NF-Y

TP53 (Cellular tumor antigen p53) increases the expression of ZDHHC5 by transcriptional regulation.
  Evidence (PMID 28775165; Homo sapiens): Mechanistic investigations revealed that mutant p53 transcriptionally upregulated ZDHHC5 along with the nuclear transcription factor NF-Y